Organism: Bos taurus (Bovine)

Member: Cytochrome P450 11B1, mitochondrial, gene CYP11B1, UniProt P15150, EC 1.14.15.4, 1.14.15.5
  a steroid + 2 reduced [adrenodoxin] + O2 + 2 H(+) => an 11beta-hydroxysteroid + 2 oxidized [adrenodoxin] + H2O [RHEA:15629] PMID:3821110
  11-deoxycortisol + 2 reduced [adrenodoxin] + O2 + 2 H(+) => cortisol + 2 oxidized [adrenodoxin] + H2O [RHEA:46100]
  21-hydroxyprogesterone + 2 reduced [adrenodoxin] + O2 + 2 H(+) => corticosterone + 2 oxidized [adrenodoxin] + H2O [RHEA:46104] PMID:3821110
  corticosterone + 2 reduced [adrenodoxin] + O2 + 2 H(+) => 18-hydroxycorticosterone + 2 oxidized [adrenodoxin] + H2O [RHEA:11872] PMID:10491169
  18-hydroxycorticosterone + 2 reduced [adrenodoxin] + O2 + 2 H(+) => aldosterone + 2 oxidized [adrenodoxin] + 2 H2O [RHEA:50792] PMID:10491169
  21-hydroxyprogesterone + 2 reduced [adrenodoxin] + O2 + 2 H(+) => 19-hydroxy-11-deoxycorticosterone + 2 oxidized [adrenodoxin] + H2O [RHEA:76155] PMID:3821110
  19-hydroxy-11-deoxycorticosterone + 2 reduced [adrenodoxin] + O2 + 2 H(+) => 19-oxo-11-deoxycorticosterone + 2 oxidized [adrenodoxin] + 2 H2O [RHEA:76439] PMID:3821110
  Cofactors: heme
  Location: Mitochondrion inner membrane; Peripheral membrane protein
  Evidence for the pathway: by similarity
Member: Steroid 17-alpha-hydroxylase/17,20 lyase, gene CYP17A1, UniProt P05185, EC 1.14.14.19, 1.14.14.32
  a C21-steroid + reduced [NADPH--hemoprotein reductase] + O2 => a 17alpha-hydroxy-C21-steroid + oxidized [NADPH--hemoprotein reductase] + H2O + H(+) [RHEA:65760]
  progesterone + reduced [NADPH--hemoprotein reductase] + O2 => 17alpha-hydroxyprogesterone + oxidized [NADPH--hemoprotein reductase] + H2O + H(+) [RHEA:46308]
  pregnenolone + reduced [NADPH--hemoprotein reductase] + O2 => 17alpha-hydroxypregnenolone + oxidized [NADPH--hemoprotein reductase] + H2O + H(+) [RHEA:50236]
  17alpha-hydroxyprogesterone + reduced [NADPH--hemoprotein reductase] + O2 => androst-4-ene-3,17-dione + acetate + oxidized [NADPH--hemoprotein reductase] + H2O + 2 H(+) [RHEA:14753]
  17alpha-hydroxyprogesterone + reduced [NADPH--hemoprotein reductase] + O2 => 16alpha,17alpha-dihydroxyprogesterone + oxidized [NADPH--hemoprotein reductase] + H2O + H(+) [RHEA:53216]
  16alpha,17alpha-dihydroxyprogesterone + reduced [NADPH--hemoprotein reductase] + O2 => 6beta,16alpha,17alpha-trihydroxyprogesterone + oxidized [NADPH--hemoprotein reductase] + H2O + H(+) [RHEA:53220]
  17alpha-hydroxypregnenolone + reduced [NADPH--hemoprotein reductase] + O2 => 3beta-hydroxyandrost-5-en-17-one + acetate + oxidized [NADPH--hemoprotein reductase] + H2O + 2 H(+) [RHEA:50244]
  16alpha,17alpha-dihydroxypregnenolone + reduced [NADPH--hemoprotein reductase] + O2 => 3beta,16alpha-dihydroxy-androst-5-en-17-one + acetate + oxidized [NADPH--hemoprotein reductase] + H2O + 2 H(+) [RHEA:53224]
  3beta-hydroxyandrost-5-en-17-one + reduced [NADPH--hemoprotein reductase] + O2 => 3beta,16alpha-dihydroxy-androst-5-en-17-one + oxidized [NADPH--hemoprotein reductase] + H2O + H(+) [RHEA:47220]
  androst-4-ene-3,17-dione + reduced [NADPH--hemoprotein reductase] + O2 => 16alpha-hydroxyandrost-4-ene-3,17-dione + oxidized [NADPH--hemoprotein reductase] + H2O + H(+) [RHEA:53228]
  Cofactors: heme
  Regulation: Regulated predominantly by intracellular cAMP levels. The 17,20-lyase activity is stimulated by cytochrome b5, which acts as an allosteric effector increasing the Vmax of the lyase activity.
  Location: Endoplasmic reticulum membrane. Microsome membrane
  Evidence for the pathway: by similarity

Pathway: glucocorticoid biosynthesis (steroid biosynthesis) in Bos taurus (Bovine).
